Chorismate biosynthesis in Leuconostoc mesenteroides subsp. mesenteroides (strain ATCC 8293 / DSM 20343 / BCRC 11652 / CCM 1803 / JCM 6124 / NCDO 523 / NBRC 100496 / NCIMB 8023 / NCTC 12954 / NRRL B-1118 / 37Y)

Class: Metabolic intermediate biosynthesis

Sub-pathway: chorismate from D-erythrose 4-phosphate and phosphoenolpyruvate
Step 2 of 7: 3-dehydroquinate synthase, gene aroB (LEUM_1166), UniProt Q03X08, EC 4.2.3.4
  7-phospho-2-dehydro-3-deoxy-D-arabino-heptonate = 3-dehydroquinate + phosphate [RHEA:21968]
  Cofactors: Co(2+), Zn(2+), NAD(+)
  Location: Cytoplasm
  Evidence for the pathway: by sequence model
Step 6 of 7: 3-phosphoshikimate 1-carboxyvinyltransferase, gene aroA (LEUM_1164), UniProt Q03X10, EC 2.5.1.19
  3-phosphoshikimate + phosphoenolpyruvate => 5-O-(1-carboxyvinyl)-3-phosphoshikimate + phosphate [RHEA:21256]
  Location: Cytoplasm
  Evidence for the pathway: by sequence model
Step 7 of 7: Chorismate synthase, gene aroC (LEUM_1165), UniProt Q03X09, EC 4.2.3.5
  5-O-(1-carboxyvinyl)-3-phosphoshikimate = chorismate + phosphate [RHEA:21020]
  Cofactors: FMNH2
  Function: Catalyzes the anti-1,4-elimination of the C-3 phosphate and the C-6 proR hydrogen from 5-enolpyruvylshikimate-3-phosphate (EPSP) to yield chorismate, which is the branch point compound that serves as the starting substrate for the three terminal pathways of aromatic amino acid biosynthesis. This reaction introduces a second double bond into the aromatic ring system.
  Evidence for the pathway: by sequence model
